Cyanohydrin (cpd12754) in ModelSEED biochemistry

formula C2HNOR2, charge 0, mass 57.0; SMILES *C(*)(O)C#N

Synonyms: a cyanohydrin

KEGG C05712; MetaCyc Cyanohydrins

Formed in:
- R-CN <=> Cyanohydrin (rxn06259)
- H2O + Cyanoglycoside <=> D-Glucose + Cyanohydrin (rxn06823, EC 3.2.1.21)
- NADPH + O2 + H+ + R-CN <=> H2O + NADP + Cyanohydrin (rxn13987, EC 1.14.13.-)
- H2O + Cyanoglycoside <=> beta-D-Glucose + Cyanohydrin (rxn15501, EC 3.2.1.21)
- H2O + Cyanoglycoside <=> Cyanohydrin + alpha-D-Glucose (rxn15502, EC 3.2.1.21)
- NADPH + O2 + 2 ADP + R-CN <=> H2O + NADP + Cyanohydrin (rxn31669, EC 1.14.13.-)
- H2O + Cyanoglycoside <=> Cyanohydrin + C00293 (rxn31688, EC 3.2.1.21)
Consumed in:
- H+ + Cyanohydrin <=> HCN + RCHO (rxn05998, EC 4.1.2.10, 4.1.2.11)
- Cyanohydrin <=> HCN + Ketone (rxn06250, EC 4.1.2.10, 4.1.2.11)
- UDP-glucose + Cyanohydrin <=> UDP + H+ + Cyanoglycoside (rxn06822, EC 2.4.1.178, 2.4.1.63)
- Cyanohydrin <=> HCN + R-CO-R' (rxn13959)
- Cyanohydrin <=> HCN + C00709 (rxn31668, EC 4.1.2.10, 4.1.2.11)